Significant signaling pathway networks mined from phosphotyrosine-containing proteins in a glioblastoma tissue
Identification of Glioblastoma Phosphotyrosine-Containing Proteins with Two-Dimensional Western Blotting and Tandem Mass Spectrometry. Tianyao Guo, et al. Biomed Res Int. 2015;2015:134050. PMC4450212, F4

Significant signaling pathway networks mined from phosphotyrosine-containing proteins in a glioblastoma tissue. Significant signaling pathway networks that are involved in human glioblastoma phosphotyrosine-containing proteins and that function in (a) cancer, organismal injury and abnormalities, reproductive system disease, and developmental disorder (merged Networks 1 and 3 in the Supplemental Table 3) and (b) cell morphology, cellular assembly and organization, cellular function, and maintenance (Network 2). A black solid edge denotes a direct relationship between two nodes (molecules: proteins; genes). A black unsolid edge denotes an indirect relationship between two nodes (molecules: proteins; genes). The various shapes of nodes denote the different functions. A curved line means intracellular translocation; a curved arrow means extracellular translocation.

Text mining of the figure suggests these Homo sapiens genes: LDHAL6A, RNASE7, PLEK2, MRPS33, HPS1, GPR176, CHI3L2, PTPRS, PSD3, NOAZFP, HOXA1, HEXA, ARAP1, SPATA2L, TRAP1, RBM12B, DCHS1, NLRC3, SYNGR3, ENO1, RABL2B, CEP192, EFR3A, CBX5, LDHAL6B, PXMP2, RAB37, ACTB, LDHB, CEP85, ACTBL2, DNAJC25, ZNF569, PLXND1
